Candidate Homo sapiens genes, from OCR of the figure and alias matching: NLRP3, IL1B, FADD

Caption: The activation of NLRP3 inflammasome has involved in the pathogenesis of several renal diseases including acute kidney injury (AKI), chronic kidney disease (CKD), diabetic nephropathy (DN), IgA nephropathy (IgAN), etc. In the canonical pathway, NLRP3 functions as a pattern recognition receptor for danger signal. Stimulation with danger or inflammatory signals triggers the formation of a large multimolecular complex, namely, NLRP3 inflammasome, where caspase-1 is activated to cleave its substrates including the precursors of inflammatory cytokine IL-1β to its bioactive form and leads to cell death called pyroptosis. In the non-canonical pathway, NLRP3 inflammasome mainly dependent on caspase-11/caspase-4 or caspase-8, leading to macrophage death. NLRP3 gene knockout has protective effect on ischemia/reperfusion induced AKI (I/R-AKI), but not on cisplatin induced AKI. IL-1β inhibition has no protective effect on I/R-AKI.
Paper: Role of Inflammasomes in Kidney Diseases via Both Canonical and Non-canonical Pathways. Huiling Xiang, et al. Front Cell Dev Biol. 2020;8:106. PMC7056742, F2
Pathway figure: Activation of NLRP3 inflammasome has involved in the pathogenesis of several renal diseases including acute kidney injury (AKI), chronic kidney disease (CKD), diabetic nephropathy (DN), IgA nephropathy (IgAN), etc
